Organism: Homo sapiens

Regulation collected from pathway and interaction resources:
SRC (Proto-oncogene tyrosine-protein kinase Src) activates [this gene product] [PhosphoSite, REACH, SIGNOR, Sparser, iPTMnet; PMID 22823520]
AR (Androgen receptor) regulates transcription of [this gene product] [HTRIdb; PMID 20610535]
FOXP3 (Forkhead box protein P3) regulates transcription of [this gene product] [HTRIdb; PMID 20554955]
SP1 (Transcription factor Sp1) induces transcription of [this gene product] [ExTRI, GEREDB, SIGNOR, TRRUST, DoRothEA confidence D; PMID 17786189]
Phosphorylation at Tyr193 by SRC [PhosphoSite, REACH, SIGNOR, Sparser; PMID 22823520]
Binding partners, no direction known: CCNC [HINT, HuRI, IntAct; PMID 33961781, 32296183, 32814053]; CRMP1 [HPRD, SPIKE; PMID 16169070]; KAT5 [HPRD, SPIKE; PMID 16169070]; SP110 [HPRD, SPIKE; PMID 16169070]

Intercellular roles and location: intracellular

Target: NDUFV2
Identifier: P19404
Protein name: NADH dehydrogenase [ubiquinone] flavoprotein 2, mitochondrial